Organism: Escherichia coli K-12
EC: 6.3.1.1
Copies in the complex: 2

## Function
Involved in nucleotide binding. ATP + L-aspartate + NH(3) = AMP + diphosphate + L-asparagine.

## Reactions catalysed
Adenosine triphosphate + L-Aspartic acid + Ammonia => Adenosine monophosphate + L-Asparagine + Pyrophosphate

Enzyme or complex: asparagine synthetase (Aspartate--ammonia ligase, asnA, UniProt P00963)